pathway: Fructose and mannose metabolism

ModelSEED model template for archaea, version 6. Each reaction is followed by the functional roles that bring it into a model.

NAD + Sorbitol <=> NADH + H+ + D-Fructose (rxn00634; conditional)
  requires: Sorbitol dehydrogenase (EC 1.1.1.14)
ATP + D-Fructose => ADP + H+ + D-fructose-1-phosphate (rxn00627; conditional)
ATP + D-fructose-1-phosphate => ADP + H+ + D-fructose-1,6-bisphosphate (rxn01492; conditional)
  requires: Tagatose-6-phosphate kinase (EC 2.7.1.144) AND 1-phosphofructokinase (EC 2.7.1.56)
D-Mannose <=> D-Fructose (rxn00636; conditional)
  requires: D-mannose isomerase (EC 5.3.1.7)
D-Fructose + Protein N-pros-phosphohistidine <=> D-fructose-1-phosphate + Protein histidine (rxn06348; conditional)
D-fructose-1-phosphate <=> Glycerone-phosphate + D-Glyceraldehyde (rxn01870; conditional)
  requires: Fructose-bisphosphate aldolase class II (EC 4.1.2.13)
ATP + D-Glyceraldehyde => ADP + H+ + Glyceraldehyde3-phosphate (rxn00780; conditional)
H2O + GDP-mannose <=> 2 H+ + GMP + D-Mannose1-phosphate (rxn00639; conditional)
  requires: GDP-mannose pyrophosphatase YffH OR GDP-mannose pyrophosphatase NudK
NADP + Sorbitol <=> NADPH + D-Glucose + H+ (rxn01310; conditional)
L-Rhamnose <=> L-Rhamnulose (rxn01761; conditional)
  requires: L-rhamnose isomerase (EC 5.3.1.14)
ATP + L-Rhamnulose => ADP + H+ + L-Rhamnulose 1-phosphate (rxn02161; conditional)
  requires: Rhamnulokinase (EC 2.7.1.5)
L-Rhamnulose 1-phosphate <=> Glycerone-phosphate + L-Lactaldehyde (rxn01621; conditional)
  requires: Rhamnulose-1-phosphate aldolase (EC 4.1.2.19) OR Predicted lactaldehyde dehydrogenase (EC 1.2.1.22) OR Predicted rhamnulose-1-phosphate aldolase (EC 4.1.2.19)
2-Dehydro-3-deoxy-L-rhamnonate <=> Pyruvate + L-Lactaldehyde (rxn01619; conditional)
  requires: 2-keto-3-deoxy-L-rhamnonate aldolase (EC 4.1.2.53)
L-Fuculose1-phosphate <=> Glycerone-phosphate + L-Lactaldehyde (rxn01620; conditional)
  requires: L-fuculose phosphate aldolase (EC 4.1.2.17)
L-Rhamnose <=> L-Rhamnofuranose (rxn01762; gapfilling)
NAD + L-Rhamnofuranose <=> NADH + H+ + L-Rhamno-1,4-lactone (rxn02770; conditional)
H2O + L-Rhamno-1,4-lactone <=> H+ + L-Rhamnonate (rxn02675; conditional)
L-Rhamnonate <=> H2O + 2-Dehydro-3-deoxy-L-rhamnonate (rxn02676; conditional)
  requires: L-rhamnonate dehydratase (EC 4.2.1.90)
H2O + ADP-mannose <=> AMP + 2 H+ + D-Mannose1-phosphate (rxn01936; conditional)
FAD + H+ + Sorbitol <=> L-Sorbose + FADH2 (rxn02092; conditional)
L-Sorbose + Protein N-pros-phosphohistidine <=> L-Sorbose 1P + Protein histidine (rxn06578; conditional)
  requires: PTS system, sorbose-specific IIC component AND PTS system, mannose-specific IIC component AND PTS system, sorbose-specific IIA component AND PTS system, sorbose-specific IIB component (EC 2.7.1.206) AND PTS system, sorbose-specific IID component AND PTS system, sorbose-specific IIA component (EC 2.7.1.206)
NADPH + H+ + L-Sorbose 1P <=> NADP + Sorbitol 6-phosphate (rxn02313; conditional)
  requires: L-sorbose 1-phosphate reductase (EC 1.1.1.-)
NAD + Sorbitol 6-phosphate <=> NADH + H+ + D-fructose-6-phosphate (rxn03886; conditional)
  requires: Sorbitol-6-phosphate 2-dehydrogenase (EC 1.1.1.140)
ATP + H+ + D-fructose-6-phosphate => ADP + D-Fructose 2,6-bisphosphate (rxn01971; conditional)
H2O + D-Fructose 2,6-bisphosphate => Phosphate + H+ + beta-D-Fructose 2-phosphate (rxn01969; conditional)
  requires: fructose-2,6-bisphosphate 6-phosphatase (EC 3.1.3.54)
H2O + beta-D-Fructose 2-phosphate => Phosphate + H+ + D-Fructose (rxn00632; conditional)
NAD + D-Mannitol <=> NADH + H+ + D-Fructose (rxn00629; conditional)
  requires: Multiple polyol-specific dehydrogenase (EC 1.1.1.-)
NADP + D-Mannitol <=> NADPH + H+ + D-Fructose (rxn00630; conditional)
L-Fucose <=> L-Fuculose (rxn02263; conditional)
  requires: L-fucose isomerase (EC 5.3.1.25)
ATP + L-Fuculose => ADP + H+ + L-Fuculose1-phosphate (rxn02319; conditional)
  requires: L-fuculokinase (EC 2.7.1.51)
ATP + D-Allose => ADP + D-Allose 6-phosphate (rxn02552; conditional)
  requires: D-allose kinase (EC 2.7.1.55)
D-Allose 6-phosphate <=> Allulose 6-phosphate (rxn08113; conditional)
Allulose 6-phosphate <=> H+ + D-fructose-6-phosphate (rxn08118; conditional)
  requires: D-allulose-6-phosphate 3-epimerase (EC 5.1.3.-)
L-Fuconate <=> H2O + 2-Dehydro-3-deoxy-L-fuconate (rxn02617; conditional)
H+ + GDP-mannose + 3-Phosphoglycerate <=> GDP + 2-(alpha-D-Mannosyl)-3-phosphoglycerate (rxn04021; conditional)
H2O + 2-(alpha-D-Mannosyl)-3-phosphoglycerate => Phosphate + H+ + alpha-Mannosylglycerate (rxn04037; conditional)
Sorbitol + Protein N-pros-phosphohistidine <=> Sorbitol 6-phosphate + Protein histidine (rxn06983; conditional)
NAD + L-Fucose <=> NADH + H+ + L-Fucono-1,5-lactone (rxn14044; conditional)
beta-L-Rhamnose <=> L-Rhamnulose (rxn15337; conditional)
  requires: L-rhamnose isomerase (EC 5.3.1.14)
alpha-L-Rhamnose <=> L-Rhamnulose (rxn15338; conditional)
  requires: L-rhamnose isomerase (EC 5.3.1.14)
2 Cytochrome c3+ + D-Mannitol <=> 2 H+ + D-Fructose + 2 Cytochrome c2+ (rxn00626; conditional)
H2O + D-glucitol 6-phosphate => Phosphate + D-Mannitol (rxn01560; conditional)
D-Mannitol + Protein N-pros-phosphohistidine <=> D-glucitol 6-phosphate + Protein histidine (rxn06224; conditional)